Caption: Proposed biosynthetic pathway for iso-MGS as well as MGS and the DGNs according to module and domain organization of MgsCD glutarimide biosynthesis enzymes, the MgsEFG AT-less type I PKSs and the MgsH discrete AT, and the MgsIJH post-PKS tailoring enzymes. A, biosynthesis of glutarimide starter unit (heavy bonds denote intact incorporation from malonate) and B, overview of the iso-MGS biosynthetic machinery featuring the iso-MGS AT-less type I PKS with 8-desmethoxy-17-hydroxy-iso-MGS as the nascent intermediate en route to iso-MGS and its subsequent H2O-mediated, non-enzymatic ring-expansion and ring-opening rearrangements to MGS and the DGNs. The ACP domain indicated with an overlaid X is nonfunctional, black ovals denote AT-docking domains, and the domain with a question mark denotes an unknown function.
Paper: iso-Migrastatin, Migrastatin, and Dorrigocin Production in Streptomyces platensis NRRL 18993 Is Governed by a Single Biosynthetic Machinery Featuring an Acyltransferase-less Type I Polyketide Synthase. Si-Kyu Lim, et al. J Biol Chem. 2009 Oct 23;284(43):29746-29756. PMC2785606, F5
Pathway figure: iso-Migrastatin, Migrastatin, and Dorrigocin Production in Streptomyces platensis NRRL 18993 Is Governed by a Single Biosynthetic Machinery Featuring an Acyltransferase-less Type I Polyketide Synthase
